MNXR110049: undecaprenyldiphospho-muramoylpentapeptide beta-N-acetylglucosaminyltransferase

Reaction: UDP + G10550 = G10551 + UDP-N-acetyl-D-glucosamine
Not balanced or not checked.
EC numbers: 2.4.1.227 (undecaprenyldiphospho-muramoylpentapeptide beta-N-acetylglucosaminyltransferase)

The same reaction in each source database:
- KEGG R06172: G10551 + UDP-N-acetyl-D-glucosamine <=> G10550 + UDP
